Left side:
- glycyl-L-leucine [glycyl-L-leucine zwitterion] (outside): CHEBI:143163; formula C8H16N2O3, charge 0; SMILES CC(C)C[C@H](NC(=O)C[NH3+])C(=O)[O-]
- 2 x H(+) [hydron] (outside): CHEBI:15378; formula H, charge 1; SMILES [H+]
Right side:
- glycyl-L-leucine [glycyl-L-leucine zwitterion] (inside): CHEBI:143163; formula C8H16N2O3, charge 0; SMILES CC(C)C[C@H](NC(=O)C[NH3+])C(=O)[O-]
- 2 x H(+) [hydron] (inside): CHEBI:15378; formula H, charge 1; SMILES [H+]
Reaction SMILES (left to right): CC(C)C[C@H](NC(=O)C[NH3+])C(=O)[O-].[H+].[H+]>>CC(C)C[C@H](NC(=O)C[NH3+])C(=O)[O-].[H+].[H+]
Status: approved, transport across a membrane, chemically balanced.

Enzymes curated in Swiss-Prot (5 proteins, 5 organisms):
- Rattus norvegicus (Rat): Slc15a2, Solute carrier family 15 member 2 (Q63424; physiological direction left-to-right; experimental; PMID:9915809)
- Danio rerio (Zebrafish) (Brachydanio rerio): slc15a2, Solute carrier family 15 member 2 (B0S6T2; physiological direction left-to-right; by similarity)
- Homo sapiens (Human): SLC15A2, Solute carrier family 15 member 2 (Q16348; physiological direction left-to-right; by similarity)
- Mus musculus (Mouse): Slc15a2, Solute carrier family 15 member 2 (Q9ES07; physiological direction left-to-right; by similarity)
- Oryctolagus cuniculus (Rabbit): SLC15A2, Solute carrier family 15 member 2 (P46029; physiological direction left-to-right; by similarity)

Literature: PMID:9915809

These participants make up RHEA:76167: glycyl-L-leucine(out) + 2 H(+)(out) = glycyl-L-leucine(in) + 2 H(+)(in)
Specific form of: a dipeptide(out) + 2 H(+)(out) = a dipeptide(in) + 2 H(+)(in) (RHEA:76179)
